MNXR196548: reaction in the MetaNetX namespace

Reaction: 2-oxo-2H-pyran-4,6-dicarboxylate + H(+) + chloride = 6-chloro-2-hydroxy-4-carboxymuconate-6-semialdehyde
Mass and charge balanced.

The same reaction in each source database:
- MetaCyc RXN-10426: 6-chloro-2-hydroxy-4-carboxymuconate-6-semialdehyde => H+ + 2-pyrone-4,6-dicarboxylate + chloride
